Organism: Oryctolagus cuniculus (Rabbit)

Member: Serine hydroxymethyltransferase, cytosolic, gene SHMT1, UniProt P07511, EC 2.1.2.1
  (6R)-5,10-methylene-5,6,7,8-tetrahydrofolate + glycine + H2O <=> (6S)-5,6,7,8-tetrahydrofolate + L-serine [RHEA:15481] PMID:1381582, PMID:15170323, PMID:5699057
  L-allo-threonine => acetaldehyde + glycine [RHEA:26209] PMID:15170323, PMID:5699057, PMID:7358720
  L-threonine => acetaldehyde + glycine [RHEA:19625] PMID:5699057
  (6R)-5,10-methenyltetrahydrofolate + H2O => (6S)-5-formyl-5,6,7,8-tetrahydrofolate + H(+) [RHEA:34767] PMID:15170323, PMID:2201683
  (3S)-3-hydroxy-N(6),N(6),N(6)-trimethyl-L-lysine => 4-(trimethylamino)butanal + glycine [RHEA:79695]
  L-threo-3-phenylserine => benzaldehyde + glycine [RHEA:21712]
  Cofactors: pyridoxal 5'-phosphate
  Location: Cytoplasm. Nucleus
  Function: Pyridoxal phosphate (PLP)-dependent enzyme that catalyzes the reversible conversion of serine and tetrahydrofolate (THF) to glycine and 5,10-methylene THF, serving as a critical component of the folate cycle and facilitating one-carbon biosynthetic reactions essential for methionine, purine, and pyrimidine synthesis (PubMed:1381582, PubMed:15170323, PubMed:5699057). While its central activity involves serine cleavage, the detailed catalytic mechanisms remain under study, including both retro-aldol cleavage of the PLP-serine C(alpha)-C(beta) bond followed by formaldehyde condensation with THF, and alternative nucleophilic displacement mechanisms of the C(alpha) atom of PLP-serine aldimine involving THF's N5 atom (PubMed:5699057). Also catalyzes the cleavage of various 3-hydroxy amino acids, such as L-allo-threonine, L-threonine and 3-phenylserine, forming glycine and the corresponding aldehyde through a retro-aldol process; additionally, it catalyzes the formation of 5-formyltetrahydrofolate from 5,10-methenyltetrahydrofolate (PubMed:15170323, PubMed:5699057, PubMed:7358720). Also functions as a hydroxytrimethyllysine aldolase (HTMLA) catalyzing the second step of the carnitine biosynthesis pathway and exhibits substrate preference with the erythro (S,S) configuration, and more efficiency with L-allo-threonine. In the nucleus, first functions as a lamin-binding scaffold protein that is essential for assembling the de novo thymidylate synthesis complex by co-localizing DHFR and TYMS with the nuclear lamina and anchoring the complex to DNA replication sites. Subsequently, provides one-carbon substrates, specifically (6R)-5,10-methylene-5,6,7,8-tetrahydrofolate, in situ for de novo dTMP synthesis to sustain DNA replication and repair during cell proliferation. Importantly, possesses RNA-binding capability, forming complexes that selectively regulate SHMT2 mRNA translation and dynamically modulate cytosolic and mitochondrial serine and glycine concentrations, thus influencing cellular metabolic status (By similarity).
  Evidence for the pathway: by similarity
Member: Serine hydroxymethyltransferase, mitochondrial, gene SHMT2, UniProt P14519, EC 2.1.2.1
  (6S)-5,6,7,8-tetrahydrofolate + L-serine => (6R)-5,10-methylene-5,6,7,8-tetrahydrofolate + glycine + H2O [RHEA:15481]
  Cofactors: pyridoxal 5'-phosphate
  Regulation: Hydroxymethyltransferase is inhibited by succinylation at Lys-280.
  Location: Mitochondrion. Mitochondrion matrix, mitochondrion nucleoid. Mitochondrion inner membrane. Cytoplasm. Nucleus
  Evidence for the pathway: by similarity

Pathway: tetrahydrofolate interconversion (one-carbon metabolism) in Oryctolagus cuniculus (Rabbit).
